PLEKHA7
Type: protein
Organism: Homo sapiens
Identifier: Q6IQ23
Protein name: Pleckstrin homology domain-containing family A member 7

Targets:
1. PLEKHA7 up-regulates the activity of PDZD11 by binding. PMID 30463011
2. PLEKHA7 up-regulates the activity of TSPAN33 by binding. PMID 30463011